MRPL48: pathway-derived functional interactions
Reactome functional interaction network. Organism: Homo sapiens.

- MRPL48 is acted on by [catalysis, same complex, shared input] AURKAIP1, CHCHD1, DAP3, ERAL1, KGD4, MRPS10, MRPS11, MRPS12, MRPS14, MRPS15, MRPS16, MRPS17, MRPS18A, MRPS18B, MRPS18C, MRPS2, MRPS21, MRPS22, MRPS23, MRPS24, MRPS25, MRPS26, MRPS27, MRPS28, MRPS30, MRPS31, MRPS33, MRPS34, MRPS35, MRPS5, MRPS6, MRPS7, MRPS9, PTCD3.
- MRPL48 is acted on by [catalysis, shared input] MTIF2, MTIF3.
- MRPL48 is functionally linked, without direction, to [same complex, shared input] GFM1, GFM2, MRPL58, MRRF, MTRF1L, TUFM.
- MRPL48 is functionally linked, without direction, to [same complex] GADD45GIP1, MRPL1, MRPL10, MRPL11, MRPL12, MRPL13, MRPL14, MRPL15, MRPL16, MRPL17, MRPL18, MRPL19, MRPL2, MRPL20, MRPL21, MRPL22, MRPL23, MRPL24, MRPL27, MRPL28, MRPL3, MRPL30, MRPL32, MRPL33, MRPL34, MRPL35, MRPL36, MRPL37, MRPL38, MRPL39, MRPL4, MRPL40, MRPL41, MRPL42, MRPL43, MRPL44, MRPL45, MRPL46, MRPL47, MRPL49, MRPL50, MRPL51, MRPL52, MRPL53, MRPL54, MRPL55, MRPL57, MRPL9, OXA1L.